A biosynthetic gene cluster
Organism: Penicillium citrinum (NCBI taxon 5077)
Biosynthetic class: other ('Alkaloid'); NRPS, Type I
Locus: BCKA01000016.1, positions 210729-263083. Evidence linking the locus to the compound: Knock-out studies; Enzymatic assays
Annotation: completeness unknown, quality questionable, entry retired (Missing gene annotations).

Assembly line
Modules named Unk have no recorded position, so they may be out of order or listed twice.
Module Unk01 on ctg16_307 (NRPS type1): adenylation selecting 6S-methyl-pipecolic acid [Structure-based inference; Homology]
Module Unk02 on ctg16_307 (NRPS type1): adenylation selecting tryptophan [Structure-based inference; Homology]

References: PMID 34230497, doi:10.1038/s41467-021-24421-0

This cluster makes 21R-citrinadin A, aetokthonotoxin (MIBiG BGC0002368).

Compounds
- 21R-citrinadin A: SMILES CN[C@]12CN3[C@@H](C)C[C@@H](OC(=O)[C@@H](C(C)C)N(C)C)C[C@@H]3C[C@]1(O)C(C)(C)[C@]1(C2)C(=O)NC2=C(C(=O)[C@@H]3OC3(C)C)C=CC=C21; database ids npatlas:NPA033504
- aetokthonotoxin: SMILES N#CC1=C(N2C(Br)=C(Br)C3=C2C=CC(Br)=C3)[NH]C2=C1C=C(Br)C=C2Br; database ids npatlas:NPA033237